IFN signalling pathway and production of IFN-stimulated gene (ISG) products
The Intrinsically Disordered W Protein Is Multifunctional during Henipavirus Infection, Disrupting Host Signalling Pathways and Nuclear Import. Sofiya Tsimbalyuk, et al. Cells. 2020 Aug;9(8):1913. PMC7465373, F4

IFN signalling pathway and production of IFN-stimulated gene (ISG) products. Virus-mediated induction of the type I IFN production activates IFN signalling pathways. Type I IFNs (IFNα/β) bind cognate IFNAR receptors that activate Janus kinase (JAK) proteins JAK1 and TYK2. When activated, JAKs phosphorylate STATs. The activated STAT-1 and STAT-2 proteins form heterodimers that associate with IRF-9, creating the ISGF3 complex. ISGF3 associates with coactivators to induce the expression of genes downstream of promoters with IFN-stimulated response elements (ISREs). This upregulates many host antiviral products (ISGp). Type II interferon (IFN-γ) binds IFNGR receptors to stimulate JAK activity and phosphorylation of STAT-1 homodimers (GAF complex). GAF binds promoters of gamma-activated sequences (GAS)-associated genes that upregulate host antiviral products (ISGp). W protein binds and sequesters unphosphorylated STAT in the nucleus as a high molecular weight complex, antagonizing the function of STAT in the JAK-STAT pathway.
